Reactions and enzymes of one metabolic pathway
1. 5-amino-6-(5-phospho-D-ribitylamino)uracil + NADP+ = 5-amino-6-(5-phospho-D-ribosylamino)uracil + NADPH + H+
   enzyme: 5-amino-6-(5-phosphoribosylamino)uracil reductase (EC 1.1.1.193) [Escherichia coli K-12 ribD; Arabidopsis thaliana PYRR; Bacillus subtilis subsp. subtilis str. 168 ribD]
   note: natural substrates
   ids: KEGG R03458; MetaCyc RIBOFLAVINSYNREDUC-RXN; SABIO-RK 3252; BRENDA BR29246
2. 5-amino-6-(5-phospho-D-ribitylamino)uracil + H2O = 5-amino-6-(D-ribitylamino)uracil + phosphate
   enzyme: 5-amino-6-(5-phospho-D-ribitylamino)uracil phosphatase (EC 3.1.3.104) [Escherichia coli K-12 ybjI, yigB; Arabidopsis thaliana FHY1, GPP1, PYRP2; Bacillus subtilis subsp. subtilis str. 168 ycsE, yitU, ywtE]
   note: natural substrates
   ids: KEGG R07280; MetaCyc RIBOPHOSPHAT-RXN; SABIO-RK 8920; BRENDA BR51773
3. 2 6,7-dimethyl-8-(1-D-ribityl)lumazine = riboflavin + 4-(1-D-ribitylamino)-5-amino-2,6-dihydroxypyrimidine
   enzyme: riboflavin synthase (EC 2.5.1.9) [Saccharomyces cerevisiae S288C RIB5; Escherichia coli K-12 ribC; Bacillus subtilis subsp. subtilis str. 168 ribE]
   note: natural substrates
   ids: KEGG R00066; MetaCyc RIBOFLAVIN-SYN-RXN; SABIO-RK 653; BRENDA BR47473
4. D-ribulose 5-phosphate = formate + L-3,4-dihydroxybutan-2-one 4-phosphate
   enzyme: 3,4-dihydroxy-2-butanone-4-phosphate synthase (EC 4.1.99.12) [Saccharomyces cerevisiae S288C RIB3; Escherichia coli K-12 ribB; Arabidopsis thaliana RIBA1, RIBA2; Bacillus subtilis subsp. subtilis str. 168 ribBA]
   note: natural substrates
   ids: KEGG R07281; MetaCyc DIOHBUTANONEPSYN-RXN; SABIO-RK 9052; BRENDA BR48836
5. 1-deoxy-L-glycero-tetrulose 4-phosphate + 5-amino-6-(D-ribitylamino)uracil = 6,7-dimethyl-8-(D-ribityl)lumazine + 2 H2O + phosphate
   enzyme: 6,7-dimethyl-8-ribityllumazine synthase (EC 2.5.1.78) [Saccharomyces cerevisiae S288C RIB4; Escherichia coli K-12 ribE; Arabidopsis thaliana At2g44050; Bacillus subtilis subsp. subtilis str. 168 ribH]; riboflavin synthase (EC 2.5.1.9) [Saccharomyces cerevisiae S288C RIB5; Escherichia coli K-12 ribC; Bacillus subtilis subsp. subtilis str. 168 ribE]
   note: natural substrates
   ids: KEGG R04457; MetaCyc LUMAZINESYN-RXN; SABIO-RK 7642,8561; BRENDA BR49183,BS411397,BS422660
6. ATP + riboflavin = ADP + FMN
   enzyme: CTP-dependent riboflavin kinase (EC 2.7.1.161); riboflavin kinase (EC 2.7.1.26) [Homo sapiens RFK; Mus musculus Rfk; Saccharomyces cerevisiae S288C FMN1; Escherichia coli K-12 ribF; Arabidopsis thaliana FHY; Bacillus subtilis subsp. subtilis str. 168 ribC, ribR]
   note: natural substrates
   ids: KEGG R00549; MetaCyc RIBOFLAVINKIN-RXN; SABIO-RK 277; BRENDA BR47765
7. ATP + FMN = diphosphate + FAD
   enzyme: FAD synthase (EC 2.7.7.2) [Homo sapiens FLAD1; Mus musculus Flad1; Saccharomyces cerevisiae S288C FAD1; Escherichia coli K-12 ribF; Arabidopsis thaliana FADS1, RIBF1, RIBF2; Bacillus subtilis subsp. subtilis str. 168 ribC]
   note: natural substrates
   ids: KEGG R00161; MetaCyc FADSYN-RXN; SABIO-RK 390; BRENDA BR47867
8. GTP + 4 H2O = formate + 2,5-diamino-6-hydroxy-4-(5-phospho-D-ribosylamino)pyrimidine + 2 phosphate
   enzyme: GTP cyclohydrolase II (EC 3.5.4.25) [Saccharomyces cerevisiae S288C RIB1; Escherichia coli K-12 ribA; Arabidopsis thaliana RIBA1, RIBA3; Bacillus subtilis subsp. subtilis str. 168 ribBA]
   note: multi-step reaction; natural substrates, multi-step reaction
   ids: KEGG R00425; MetaCyc GTP-CYCLOHYDRO-II-RXN; BRENDA BR26117
9. 2,5-diamino-6-hydroxy-4-(5-phospho-D-ribosylamino)pyrimidine + H2O = 5-amino-6-(5-phospho-D-ribosylamino)uracil + NH3
   enzyme: diaminohydroxyphosphoribosylaminopyrimidine deaminase (EC 3.5.4.26) [Saccharomyces cerevisiae S288C RIB2; Escherichia coli K-12 ribD; Arabidopsis thaliana PYRD; Bacillus subtilis subsp. subtilis str. 168 ribD]
   note: natural substrates
   ids: KEGG R03459; MetaCyc RIBOFLAVINSYNDEAM-RXN; SABIO-RK 3253; BRENDA BR26118
Gene names in square brackets are Swiss-Prot proteins with that EC number.

Pathway: flavin biosynthesis I (bacteria and plants) (MetaCyc pathway; reactions matched in BKMS-react)